EC 6.2.1.1: acetate-CoA ligase (BRENDA) (part 2 of 5)
Reaction: ATP + acetate + CoA = AMP + diphosphate + acetyl-CoA

Eggen, R.I.L.; Geerling, A.C.M.; Boshoven, A.B.P.; de Vos, W.M. Cloning, sequence analysis and functional expression of the acetyl coenzyme A synthetase gene from Methanothrix soehngenii in Escherichia coli (1991), J. Bacteriol., 173, 6383-6389.
Organisms: Methanothrix soehngenii
Substrates and products: ATP + acetate + CoA -> AMP + diphosphate + acetyl-CoA

Sone, H.; Shimano, H.; Sakakura, Y.; Inoue, N.; Amemiya-Kudo, M.; Yahagi, N.; Osawa, M.; Suzuki, H.; Yokoo, T.; Takahashi, A.; Iida, K.; Toyoshima, H.; Iwama, A.; Yamada, N. Acetyl-coenzyme A synthetase is a lipogenic enzyme controlled by SREBP-1 and energy status (2002), Am. J. Physiol., 282, E222-E230.
Organisms: Mus musculus
Natural substrates and products: ATP + acetate + CoA -> AMP + diphosphate + acetyl-CoA (lipogenic enzyme, gene is highly induced by SREBP-1a, SREBP-1c and SREBP-2. The enzyme might also play an important role in basic cellular energy metabolism)
Substrates and products: ATP + acetate + CoA -> AMP + diphosphate + acetyl-CoA
Localisation: cytosol
Source tissue: epididymis; kidney; liver; submaxillary gland; testis
Names used: ACAS

Behal, R.H.; Lin, M.; Back, S.; Oliver, D.J. Role of acetyl-coenzyme A synthetase in leaves of Arabidopsis thaliana (2002), Arch. Biochem. Biophys., 402, 259-267.
Organisms: Arabidopsis thaliana, Pisum sativum
Natural substrates and products: ATP + acetate + CoA -> AMP + diphosphate + acetyl-CoA (no relationship between the enzyme level and the capacity of the plants to incorporate CO2 into labeled fatty acids. Very limited role of the enzyme in the biosynthesis of lipids) [Arabidopsis thaliana]
Substrates and products: ATP + acetate + CoA -> AMP + diphosphate + acetyl-CoA [Pisum sativum, Arabidopsis thaliana]
Metals and ions: Mg2+ (MgATP2- is the actual substrate) [Pisum sativum]
Inhibitors (-): acetyl-CoA (competitive to CoASH) [Pisum sativum]; ADP (competitive to ATP) [Pisum sativum]; AMP (competitive to ATP) [Pisum sativum]
Ki: 2.7 mM for acetyl-CoA (pH 8.0) [Pisum sativum]; 12 mM for ADP (pH 8.0) [Pisum sativum]; 15 mM for AMP (pH 8.0) [Pisum sativum]
KM: 0.026 mM for acetyl-CoA (pH 8.0) [Pisum sativum]; 0.16 mM for acetate (pH 8.0) [Pisum sativum]; 0.52 mM for ATP (pH 8.0) [Pisum sativum]
Source tissue: leaf (from plants with altered ACS levels) [Arabidopsis thaliana]; shoot [Pisum sativum]
pH optimum: 8.3-10.2 (in 25 mM KCl buffer) [Pisum sativum]
pH range: 6.8-10.1 (about 50% of maximal activity at pH 6.8 and pH 10.1) [Pisum sativum]
Stability: KCl stabilizes [Pisum sativum]
Names used: ACS [Pisum sativum, Arabidopsis thaliana]

Starai, V.J.; Takahashi, H.; Boeke, J.D.; Escalante-Semerena, J.C. Short-chain fatty acid activation by acyl-coenzyme A synthetases requires SIR2 protein function in Salmonella enterica and Saccharomyces cerevisiae (2003), Genetics, 163, 545-555.
Organisms: Saccharomyces cerevisiae
Activators (+): SIR2 protein (short-chain fatty acid activation by acyl-coenzyme A synthetases requires SIR2 protein function)
Names used: ACS

Kumari, S.; Beatty, C.M.; Browning, D.F.; Busby, S.J.W.; Simel, E.J.; Hovel-Miner, G.; Wolfe, A.J. Regulation of acetyl coenzyme A synthetase in Escherichia coli (2000), J. Bacteriol., 182, 4173-4179.
Organisms: Escherichia coli
Natural substrates and products: ATP + acetate + CoA -> AMP + diphosphate + acetyl-CoA (enzyme is involved in pathway of acetate activation. Cells induce acs transcription, and thus the ability to assimilate acetate, in response to rising cAMP levels, falling oxygen partial pressure, and the flux of carbon through pathways associated with acetate metabolism)

Luong, A.; Hannah, V.C.; Brown, M.S.; Goldstein, J.L. Molecular characterization of human acetyl-CoA synthetase, an enzyme regulated by sterol regulatory element-binding proteins (2000), J. Biol. Chem., 275, 26458-26466.
Organisms: Homo sapiens
Protein: ACSS2 (Q9NR19)
Natural substrates and products: ATP + acetate + CoA -> AMP + diphosphate + acetyl-CoA (the enzyme activates acetate so that it can be used for lipid synthesis or for energy generation. The acetyl-CoA synthetase mRNA, and hence the ability of cells to activate acetate, is regulated by sterol regulatory element-binding proteins in parallel with fatty acid synthesis in animal cells)
Substrates and products: ATP + acetate + CoA -> AMP + diphosphate + acetyl-CoA
KM: 0.011 mM for CoA; 0.073 mM for acetate; 0.245 mM for ATP
Localisation: cytosol
Subunits: monomer (1 * 78000, SDS-PAGE)
Molecular weight: 78000 Da (1 * 78000, SDS-PAGE); 80000 Da (gel filtration)
Cloning: production in HEK -293 cells
Names used: ACS

Fujino, T.; Kondo, J.; Ishikawa, M.; Morikawa, K.; Yamamoto, T.T. Acetyl-CoA synthetase 2, a mitochondrial matrix enzyme involved in the oxidation of acetate (2001), J. Biol. Chem., 276, 11420-11426.
Organisms: Bos taurus, Mus musculus
Protein: AceCS2 (Q9BEA3) [Bos taurus]; Acss1 (Q99NB1) [Mus musculus]
Natural substrates and products: dATP + acetate + CoA -> dAMP + diphosphate + acetyl-CoA (AceCS2 plays a role in the production of energy under ketogenic conditions, such as starvation and diabetes. Acetyl-CoAs produced by AceCS2 are utilized mainly for oxidation) [Mus musculus]
Substrates and products: dATP + acetate + CoA -> dAMP + diphosphate + acetyl-CoA [Mus musculus]
Specific activity: 11.9 µmol/min/mg (AceCS2) [Mus musculus]; 26.8 µmol/min/mg (AceCS1) [Mus musculus]
Localisation: cytosol (AceCS1) [Mus musculus]; mitochondrion (matrix, AceCS2) [Mus musculus]
Source tissue: 3T3-L1 cell (marked induction of AceCS1 mRNA and protein during differentiation of 3T3-L1 cells, neither AceCS2 mRNA nor protein is detected in undifferentiated or differentiated 3T3-L1 cells) [Mus musculus]; brain (AceCS2, low activity) [Mus musculus]; heart (AceCS2, high activity) [Mus musculus]; kidney (AceCS2, high activity) [Mus musculus]; liver (AceCS1, no AceCS2 activity) [Mus musculus]; lung (AceCS2, high activity) [Mus musculus]; no AceCS2 activity is detected in liver. Marked induction of AceCS1 mRNA and protein during differentiation of 3T3-L1 cells, neither AceCS2 mRNA nor protein is detected in undifferentiated or differentiated 3T3-L1 cells [Mus musculus]; skeletal muscle (AceCS2, high activity) [Mus musculus]; spleen (AceCS2, high activity) [Mus musculus]; testis (AceCS2, high activity) [Mus musculus]
Post-translational modification: proteolytic modification (the putative mitochondrial targeting signal is cleaved during the transportation of the enzyme into the mitochondria matrix) [Mus musculus]
Subunits: x * 71000, AceCS2, SDS-PAGE [Mus musculus]; x * 74309, calculation from nucleotide sequence [Bos taurus]; x * 74662, AceCS2, calculation from nucleotide sequence [Mus musculus]; x * 78000, AceCS1, SDS-PAGE [Mus musculus]
Molecular weight: 71000 Da (x * 71000, AceCS2, SDS-PAGE) [Mus musculus]; 74309 Da (x * 74309, calculation from nucleotide sequence) [Bos taurus]; 74662 Da (x * 74662, AceCS2, calculation from nucleotide sequence) [Mus musculus]; 78000 Da (x * 78000, AceCS1, SDS-PAGE) [Mus musculus]
Names used: AceCS1 (liver enzyme, 45.8% amino acid identity between AceCS1 and AceCS2) [Mus musculus]; AceCS2 (heart enzyme, 45.8% amino acid identity between AceCS1 and AceCS2) [Mus musculus]

Starai, V.J.; Celic, I.; Cole, R.N.; Boeke, J.D.; Escalante-Semerena, J.C. Sir2-dependent activation of acetyl-CoA synthetase by deacetylation of active lysine (2002), Science, 298, 2390-2392.
Organisms: Salmonella enterica
Substrates and products: ATP + acetate + CoA -> AMP + diphosphate + acetyl-CoA
Activators (+): CobB Sir2 protein (activation of the acetylated enzyme requires the nicotinamide adenine dinucleotide-dependent protein deacetylase activity of the CobB Sir2 protein)
Post-translational modification: acetylation (posttranslational regulation by acetylation of Lys609. Acetylation blocks synthesis of the adenylate intermediate but does not affect the thioester-forming activity of the enzyme)
Names used: ACS

Hegg, E.L. Unraveling the structure and mechanism of acetyl-coenzyme A synthase (2004), Acc. Chem. Res., 37, 775-783.
Organisms: Moorella thermoacetica
Natural substrates and products: ATP + acetate + CoA -> AMP + diphosphate + acetyl-CoA (the bifunctional enzyme carbon monoxide dehydrogenase/acetyl-coenzyme A synthase is a key enzyme in the Wood-Ljungdahl pathway of carbon fixation)
Substrates and products: ATP + acetate + CoA -> AMP + diphosphate + acetyl-CoA (proposed mechanism of the bifunctional enzyme carbon monoxide dehydrogenase/acetyl-coenzyme A synthase)
Metals and ions: Ni (nickel-containing bimetallic site, the bifunctional enzyme carbon monoxide dehydrogenase/acetyl-coenzyme A synthase)
Names used: carbon monoxide dehydrogenase/acety-coenzyme A synthase (bifunctional enzyme); CODH/ACS (bifunctional enzyme)

Jogl, G.; Tong, L. Crystal structure of yeast acetyl-coenzyme A synthetase in complex with AMP (2004), Biochemistry, 43, 1425-1431.
Organisms: Saccharomyces cerevisiae
Protein: ACS1 (Q01574)
Crystal structure: sitting drop vapor diffusion method, 2.3 A resolution, residues 72-713 of ACS (subcloned into expression vector pET28a and expressed in Escherichia coli) in complex with AMP
Cloning: residues 72-713 of ACS are subcloned into expression vector pET28a and expressed in Escherichia coli

Bräsen, C.; Schonheit, P. AMP-forming acetyl-CoA synthetase from the extremely halophilic archaeon Haloarcula marismortui: purification, identification and expression of the encoding gene, and phylogenetic affiliation (2005), Extremophiles, 9, 355-365.
Organisms: Haloarcula marismortui
Substrates and products: ATP + acetate + CoA <=> AMP + diphosphate + acetyl-CoA; ATP + propanoate + CoA -> AMP + diphosphate + propanoyl-CoA (30% of the activity with acetate)
Metals and ions: KCl (optimal activity at 1-1.5 M); Mg2+ (optimal concentration: 5 mM in presence of 1.25 mM NaCl)
Specific activity: 13.4 µmol/min/mg (formation of acetyl-CoA)
Subunits: monomer (1 * 89000, SDS-PAGE)
Molecular weight: 72000 Da (gel filtration); 89000 Da (1 * 89000, SDS-PAGE)
pH optimum: 7.5
pH range: 6.5-8.5 (30-40% of maximal activity at pH 6.5 and 8.5)
Temperature optimum: 41 °C
Cloning: overexpression in Escherichia coli
Names used: AMP-forming acetyl-CoA synthetase

Brasen, C.; Urbanke, C.; Schonheit, P. A novel octameric AMP-forming acetyl-CoA synthetase from the hyperthermophilic crenarchaeon Pyrobaculum aerophilum (2005), FEBS Lett., 579, 477-482.
Organisms: Pyrobaculum aerophilum
Substrates and products: ATP + acetate + CoA <=> AMP + diphosphate + acetyl-CoA; ATP + butyrate + CoA -> AMP + diphosphate + butyryl-CoA (25% of the activity with acetate); ATP + formate + CoA -> AMP + diphosphate + formyl-CoA (27% of the activity with acetate); ATP + isobutyrate + CoA -> AMP + diphosphate + isobutyryl-CoA (28% of the activity with acetate); ATP + propanoate + CoA -> AMP + diphosphate + propanoyl-CoA (118% of the activity with acetate)
Subunits: octamer (8 * 75000, SDS-PAGE)
Molecular weight: 75000 Da (8 * 75000, SDS-PAGE); 610000 Da (analytical ultracentrifugation); 625000 Da (gel filtration)
pH optimum: 6.6
pH range: 5.5-8.5 (pH 5.5: about 60% of maximal activity, pH 8.5: about 50% of maximal activity)
Temperature optimum: 97 °C (above)
Thermal stability: 90 °C (120 min, stable); 98 °C (half-life: 72 min); 100 °C (half-life: 8 min. Addition of 1 M (NH4)2SO4 stabilizes the enzyme to a half-life of 24 min)
Cloning: expression in Escherichia coli
Purification: recombinant enzyme

Webster, C.E.; Darensbourg, M.Y.; Lindahl, P.A.; Hall, M.B. Structures and energetics of models for the active site of acetyl-coenzyme A synthase: role of distal and proximal metals in catalysis (2004), J. Am. Chem. Soc., 126, 3410-3411.
Organisms: Moorella thermoacetica
Inhibitors (-): Ni (the authors favor a mechanism in which methylation occurs first to Ni(p0 -) or Ni(pI -)[Fe4S4]+, followed by coordination of CO to form Ni(pII)(CO)(CH3) which breaks one of the S(Nid) bonds (forming the bis square planar Ni(II) species, as if the Ni(d)N2S2 unit were acting as a biological pseudodiphosphine, mimicking behavior common to a bidentate phosphine). The CO-insertion/CH3-migration occurs on one metal forming the trigonal planar Ni(pII)-acetyl intermediate. Finally, addition of thiolate produces the thioester. The authors disfavor the unprecedented bimetallic, CO-insertion/CH3-migration mechanism (both in its diamagnetic and paramagnetic guise) and disfavors CO, CH3+, or thiolate (CoA) binding to the distal Ni. Finally, Ni in the proximal site produces a better catalyst than does Cu)

Starai, V.J.; Gardner, J.G.; Escalante-Semerena, J.C. Residue Leu-641 of acetyl-CoA synthetase is critical for the acetylation of residue Lys-609 by the protein acetyltransferase enzyme of Salmonella enterica (2005), J. Biol. Chem., 280, 26200-26205.
Organisms: Salmonella enterica
Post-translational modification: acetylation (the enzyme is regulated by a Sir2-dependent protein acetylation/deacetylation system. Leu641 is critical for the acetylation of the enzyme by protein acetyltransferase.Mutation at Leu641 prevents the acetylation of Acs by protein acetyltransferase and maintains the acetyl-coenzyme A synthetase in its active state)
Variants: L641P (mutation at Leu641 prevents the acetylation of Acs by protein acetyltransferase and maintains the acetyl-coenzyme A synthetase in its active state)
Names used: acetyl-coenzyme A synthetase

Lin, H.; Castro, N.M.; Bennett, G.N.; San, K.Y. Acetyl-CoA synthetase overexpression in Escherichia coli demonstrates more efficient acetate assimilation and lower acetate accumulation: a potential tool in metabolic engineering (2006), Appl. Microbiol. Biotechnol., 71, 870-874.
Organisms: Escherichia coli
Cloning: acetyl-CoA synthetase overexpression in Escherichia coli demonstrates more efficient acetate assimilation and lower acetate accumulation

Ingram-Smith, C.; Smith, K.S. AMP-forming acetyl-CoA synthetases in Archaea show unexpected diversity in substrate utilization (2007), Archaea, 2, 95-107.
Organisms: Archaeoglobus fulgidus, Methanothermobacter thermautotrophicus
Protein: Q2XNL6 [Methanothermobacter thermautotrophicus]
Natural substrates and products: ATP + acetate + CoA -> AMP + diphosphate + acetyl-CoA (acetate-CoA ligase is a key enzyme for conversion of acetate to acetyl-CoA) [Archaeoglobus fulgidus, Methanothermobacter thermautotrophicus]
Substrates and products: ATP + acetate + CoA -> AMP + diphosphate + acetyl-CoA (AF-ACS2 has 2.3fold higher affinity and catalytic efficiency with acetate than with propionate. Enzyme shows a strong preference for ATP versus CTP, GTP, TTP, UTP, ITP or ADP, for which less than 5% activity is observed) [Archaeoglobus fulgidus]; ATP + acetate + CoA -> AMP + diphosphate + acetyl-CoA (MT-ACS1 is limited to acetate and propionate as acyl substrates. MT-ACS1 has nearly 11fold higher affinity and 14fold higher catalytic efficiency with acetate than with propionate. Enzyme shows a strong preference for ATP versus CTP, GTP, TTP, UTP, ITP or ADP, for which less than 5% activity is observed) [Methanothermobacter thermautotrophicus]; ATP + butyrate + CoA -> AMP + diphosphate + butyryl-CoA (AF-ACS2) [Archaeoglobus fulgidus]; ATP + propionate + CoA -> AMP + diphosphate + propionyl-CoA (AF-ACS2 has 2.3fold higher affinity and catalytic efficiency with acetate than with propionate. Enzyme shows a strong preference for ATP versus CTP, GTP, TTP, UTP, ITP or ADP, for which less than 5% activity is observed) [Archaeoglobus fulgidus]; ATP + propionate + CoA -> AMP + diphosphate + propionyl-CoA (MT-ACS1 is limited to acetate and propionate as acyl substrates. MT-ACS1 has nearly 11fold higher affinity and 14fold higher catalytic efficiency with acetate than with propionate. Enzyme shows a strong preference for ATP versus CTP, GTP, TTP, UTP, ITP or ADP, for which less than 5% activity is observed) [Methanothermobacter thermautotrophicus]
Metals and ions: Ca2+ (about 30% of the activation with Mg2+ or Mn2+) [Methanothermobacter thermautotrophicus]; Ca2+ (about 70% of the activation with Mg2+ or Mn2+, AF-ACS2) [Archaeoglobus fulgidus]; Co2+ (about 70% of the activation with Mg2+ or Mn2+, AF-ACS2) [Archaeoglobus fulgidus]; Co2+ (about 80% of the activation with Mg2+ or Mn2+) [Methanothermobacter thermautotrophicus]; Mg2+ (AF-ACS2 shows strong preference for Mg2+ and Mn2+ as the divalent metal) [Archaeoglobus fulgidus]; Mg2+ (strong preference for Mg2+ and Mn2+ as the divalent metal) [Methanothermobacter thermautotrophicus]; Mn2+ (AF-ACS2 shows strong preference for Mg2+ and Mn2+ as the divalent metal) [Archaeoglobus fulgidus]; Mn2+ (strong preference for Mg2+ and Mn2+ as the divalent metal) [Methanothermobacter thermautotrophicus]; Ni2+ (about 25% of the activation with Mg2+ or Mn2+) [Methanothermobacter thermautotrophicus]; Ni2+ (about 35% of the activation with Mg2+ or Mn2+, AF-ACS2) [Archaeoglobus fulgidus]
KM: 0.19 mM for CoA [Methanothermobacter thermautotrophicus]; 0.3 mM for CoA (AF-ACS2) [Archaeoglobus fulgidus]; 1.7 mM for acetate (AF-ACS2) [Archaeoglobus fulgidus]; 2.9 mM for ATP (AF-ACS2) [Archaeoglobus fulgidus]; 3.3 mM for ATP [Methanothermobacter thermautotrophicus]; 3.5 mM for acetate [Methanothermobacter thermautotrophicus]; 3.9 mM for propionate (AF-ACS2) [Archaeoglobus fulgidus]; 36.5 mM for propionate [Methanothermobacter thermautotrophicus]; 133 mM for Butyrate (AF-ACS2) [Archaeoglobus fulgidus]
kcat: 0.013 s-1 for Butyrate (AF-ACS2) [Archaeoglobus fulgidus]; 0.7 s-1 for ATP [Methanothermobacter thermautotrophicus]; 9.1 s-1 for propionate (AF-ACS2) [Archaeoglobus fulgidus]; 13.2 s-1 for ATP (AF-ACS2) [Archaeoglobus fulgidus]; 21.2 s-1 for acetate (AF-ACS2) [Archaeoglobus fulgidus]; 46.3 s-1 for propionate [Methanothermobacter thermautotrophicus]; 65.4 s-1 for acetate [Methanothermobacter thermautotrophicus]; 66.6 s-1 for ATP [Methanothermobacter thermautotrophicus]; 81.6 s-1 for CoA [Methanothermobacter thermautotrophicus]; 144.9 s-1 for CoA (AF-ACS2) [Archaeoglobus fulgidus]
Subunits: dimer (2 * 71556, calculated from sequence) [Methanothermobacter thermautotrophicus]; trimer (3 * 77587, AF-ACS2, calculated from sequence) [Archaeoglobus fulgidus]
Molecular weight: 71556 Da (2 * 71556, calculated from sequence) [Methanothermobacter thermautotrophicus]; 77587 Da (3 * 77587, AF-ACS2, calculated from sequence) [Archaeoglobus fulgidus]; 144800 Da (gel filtration) [Methanothermobacter thermautotrophicus]; 221200 Da (AF-ACS2, gel filtration) [Archaeoglobus fulgidus]
Temperature optimum: 65-70 °C [Methanothermobacter thermautotrophicus]; 65-70 °C (AF-ACS2) [Archaeoglobus fulgidus]
Temperature range: 45-85 °C (45°C: about 55% of maximal activity, 85°C: about 60% of maximal activity, AF-ACS2) [Archaeoglobus fulgidus]; 45-75 °C (45°C: about 55% of maximal activity, 75°C: about 50% of maximal activity) [Methanothermobacter thermautotrophicus]
Cloning: expression in Escherichia coli [Methanothermobacter thermautotrophicus]; expression in Escherichia coli, AF-ACS2 [Archaeoglobus fulgidus]
Purification: AF-ACS2 [Archaeoglobus fulgidus]
Names used: acetate:CoA ligase (AMP-forming) [Archaeoglobus fulgidus, Methanothermobacter thermautotrophicus]; adenosine monophosphate-forming acetyl-CoA synthetase [Archaeoglobus fulgidus, Methanothermobacter thermautotrophicus]; AF-ACS2 [Archaeoglobus fulgidus]; AMP-forming acetyl-CoA synthetase [Archaeoglobus fulgidus, Methanothermobacter thermautotrophicus]; MT-ACS1 [Methanothermobacter thermautotrophicus]

Ingram-Smith, C.; Woods, B.I.; Smith, K.S. Characterization of the acyl substrate binding pocket of acetyl-CoA synthetase (2006), Biochemistry, 45, 11482-11490.
Organisms: Methanothermobacter thermautotrophicus, Methanothermobacter thermautotrophicus Z245
Substrates and products: ATP + 2-methylvalerate + CoA -> AMP + diphosphate + 2-methylvaleryl-CoA [Methanothermobacter thermautotrophicus]; ATP + 3-methylvalerate + CoA -> AMP + diphosphate + 3-methylvaleryl-CoA (mutant enzyme W416G catalyzes the reaction, no activity with wild-type enzyme) [Methanothermobacter thermautotrophicus]; ATP + 4-methylvalerate + CoA -> AMP + diphosphate + 4-methylvaleryl-CoA (mutant enzyme W416G catalyzes the reaction, no activity with wild-type enzyme) [Methanothermobacter thermautotrophicus]; ATP + acetate + CoA -> AMP + diphosphate + acetyl-CoA [Methanothermobacter thermautotrophicus, Methanothermobacter thermautotrophicus Z245]; ATP + acetate + CoA -> AMP + diphosphate + acetyl-CoA (ATP in form of MgATP2-) [Methanothermobacter thermautotrophicus, Methanothermobacter thermautotrophicus Z245]; ATP + butyrate + CoA -> AMP + diphosphate + butyryl-CoA (mutant enzymes I312A and W416G catalyzes the reaction, no activity with wild-type enzyme) [Methanothermobacter thermautotrophicus, Methanothermobacter thermautotrophicus Z245]; ATP + heptanoate + CoA -> AMP + diphosphate + heptanoyl-CoA (mutant enzyme W416G catalyzes the reaction, no activity with wild-type enzyme) [Methanothermobacter thermautotrophicus]; ATP + hexanoate + CoA -> AMP + diphosphate + hexanoyl-CoA (mutant enzyme W416G catalyzes the reaction, no activity with wild-type enzyme) [Methanothermobacter thermautotrophicus, Methanothermobacter thermautotrophicus Z245]; ATP + octanoate + CoA -> AMP + diphosphate + octanoyl-CoA (mutant enzyme W416G catalyzes the reaction, no activity with wild-type enzyme) [Methanothermobacter thermautotrophicus]; ATP + propionate + CoA -> AMP + diphosphate + propionyl-CoA [Methanothermobacter thermautotrophicus, Methanothermobacter thermautotrophicus Z245]; ATP + valerate + CoA -> AMP + diphosphate + valeryl-CoA (mutant enzyme W416G catalyzes the reaction, no activity with wild-type enzyme) [Methanothermobacter thermautotrophicus]
KM: 0.18 mM for CoA (65°C, mutant enzyme I312A) [Methanothermobacter thermautotrophicus]; 0.18 mM for CoA (65°C, mutant enzyme V388G) [Methanothermobacter thermautotrophicus]; 0.19 mM for CoA (65°C, wild-type enzyme) [Methanothermobacter thermautotrophicus]; 0.35 mM for CoA (65°C, mutant enzyme V388A) [Methanothermobacter thermautotrophicus]; 0.43 mM for CoA (65°C, mutant enzyme W416G) [Methanothermobacter thermautotrophicus]; 0.46 mM for Butyrate (65°C, mutant enzyme T313V) [Methanothermobacter thermautotrophicus]; 0.65 mM for ATP (65°C, mutant enzyme T313V) [Methanothermobacter thermautotrophicus]; 0.7 mM for CoA (65°C, mutant enzyme T313V) [Methanothermobacter thermautotrophicus]; 2.3 mM for ATP (65°C, mutant enzyme W416G) [Methanothermobacter thermautotrophicus]; 2.6 mM for ATP (65°C, mutant enzyme V388A) [Methanothermobacter thermautotrophicus]; 3.3 mM for ATP (65°C, wild-type enzyme) [Methanothermobacter thermautotrophicus]; 3.4 mM for ATP (65°C, mutant enzyme T313K) [Methanothermobacter thermautotrophicus]; 3.5 mM for acetate (65°C, wild-type enzyme) [Methanothermobacter thermautotrophicus]; 4 mM for ATP (65°C, mutant enzyme V388G) [Methanothermobacter thermautotrophicus]; 4.1 mM for propionate (65°C, mutant enzyme V388A) [Methanothermobacter thermautotrophicus]; 4.5 mM for propionate (65°C, mutant enzyme T313V) [Methanothermobacter thermautotrophicus]; 6.1 mM for hexanoate (65°C, mutant enzyme W416G) [Methanothermobacter thermautotrophicus]; 6.6 mM for ATP (65°C, mutant enzyme I312A) [Methanothermobacter thermautotrophicus]; 7.6 mM for 4-methylvalerate (65°C, mutant enzyme W416G) [Methanothermobacter thermautotrophicus]; 10.2 mM for Heptanoate (65°C, mutant enzyme W416G) [Methanothermobacter thermautotrophicus]; 11.1 mM for valerate (65°C, mutant enzyme W416G) [Methanothermobacter thermautotrophicus]; 13.2 mM for acetate (65°C, mutant enzyme V388A) [Methanothermobacter thermautotrophicus]; 18.1 mM for Octanoate (65°C, mutant enzyme W416G) [Methanothermobacter thermautotrophicus]; 24.6 mM for acetate (65°C, mutant enzyme I312A) [Methanothermobacter thermautotrophicus]; 29.2 mM for 2-methylvalerate (65°C, mutant enzyme W416G) [Methanothermobacter thermautotrophicus]; 36.5 mM for propionate (65°C, wild-type enzyme) [Methanothermobacter thermautotrophicus]; 39.2 mM for Butyrate (65°C, mutant enzyme W416G) [Methanothermobacter thermautotrophicus]; 128.6 mM for propionate (65°C, mutant enzyme V388G) [Methanothermobacter thermautotrophicus]; 132.1 mM for acetate (65°C, mutant enzyme W416G) [Methanothermobacter thermautotrophicus]; 151.9 mM for Butyrate (65°C, mutant enzyme V388A) [Methanothermobacter thermautotrophicus]; 164.4 mM for acetate (65°C, mutant enzyme V388G) [Methanothermobacter thermautotrophicus]; 188.8 mM for propionate (65°C, mutant enzyme W416G) [Methanothermobacter thermautotrophicus]; 596 mM for acetate (65°C, mutant enzyme T313K) [Methanothermobacter thermautotrophicus]
kcat: 0.67 s-1 for 2-methylvalerate (65°C, mutant enzyme W416G) [Methanothermobacter thermautotrophicus]; 1.56 s-1 for Butyrate (65°C, mutant enzyme V388A) [Methanothermobacter thermautotrophicus]; 1.9 s-1 for acetate (65°C, mutant enzyme T313K) [Methanothermobacter thermautotrophicus]; 3.3 s-1 for Octanoate (65°C, mutant enzyme W416G) [Methanothermobacter thermautotrophicus]; 3.4 s-1 for Butyrate (65°C, mutant enzyme T313V) [Methanothermobacter thermautotrophicus]; 5.9 s-1 for propionate (65°C, mutant enzyme T313V) [Methanothermobacter thermautotrophicus]; 5.9 s-1 for hexanoate (65°C, mutant enzyme W416G) [Methanothermobacter thermautotrophicus]; 6 s-1 for propionate (65°C, mutant enzyme V388G) [Methanothermobacter thermautotrophicus]; 7.3 s-1 for Heptanoate (65°C, mutant enzyme W416G) [Methanothermobacter thermautotrophicus]; 10.8 s-1 for Butyrate (65°C, mutant enzyme W416G) [Methanothermobacter thermautotrophicus]; 10.9 s-1 for 4-methylvalerate (65°C, mutant enzyme W416G) [Methanothermobacter thermautotrophicus]; 11.9 s-1 for valerate (65°C, mutant enzyme W416G) [Methanothermobacter thermautotrophicus]; 13.2 s-1 for propionate (65°C, mutant enzyme V388A) [Methanothermobacter thermautotrophicus]; 19.2 s-1 for propionate (65°C, mutant enzyme W416G) [Methanothermobacter thermautotrophicus]; 30.4 s-1 for acetate (65°C, mutant enzyme I312A) [Methanothermobacter thermautotrophicus]; 31.9 s-1 for acetate (65°C, mutant enzyme V388G) [Methanothermobacter thermautotrophicus]; 33.7 s-1 for acetate (65°C, mutant enzyme W416G) [Methanothermobacter thermautotrophicus]; 36.2 s-1 for acetate (65°C, mutant enzyme V388A) [Methanothermobacter thermautotrophicus]; 46.3 s-1 for propionate (65°C, wild-type enzyme) [Methanothermobacter thermautotrophicus]; 65.4 s-1 for acetate (65°C, wild-type enzyme) [Methanothermobacter thermautotrophicus]
Variants: I312A (kcat/Km for acetate is 15fold lower than wild-type value, kcat/Km for propionate is 5.2fold lower than wild-type value. Mutant enzyme shows activity with butyrate) [Methanothermobacter thermautotrophicus]; T313K (Km for acetate is 170fold higher than wild-type value, kcat for acetate is 34fold lower than wild-type value) [Methanothermobacter thermautotrophicus]; T313V (kcat/Km for acetate is 2.5fold lower than wild-type value, kcat/Km for propionate is identical to wild-type value) [Methanothermobacter thermautotrophicus]; V388A (kcat/Km for acetate is 6.9fold lower than wild-type value, kcat/Km for propionate is 2.5fold higher than wild-type value, mutant enzyme shows activity with wild-type enzyme) [Methanothermobacter thermautotrophicus]; V388G (kcat/Km for acetate is 93fold lower than wild-type value, kcat/Km for propionate is 26fold lower than wild-type value) [Methanothermobacter thermautotrophicus]; W416G (kcat/Km for acetate is 71.5fold lower than wild-type value, kcat/Km for propionate is 13fold lower than wild-type value, mutant enzyme shows activity with: butyrate, valerate, hexanoate, heptanoate, octanoate, 4-methylvalerate and 3-methylvalerate) [Methanothermobacter thermautotrophicus]
Cloning: expression in Escherichia coli [Methanothermobacter thermautotrophicus]
Names used: MT-ACS1 [Methanothermobacter thermautotrophicus]

Bramlett, M.R.; Stubna, A.; Tan, X.; Surovtsev, I.V.; Muenck, E.; Lindahl, P.A. Moessbauer and EPR study of recombinant acetyl-CoA synthase from Moorella thermoacetica (2006), Biochemistry, 45, 8674-8685.
Organisms: Moorella thermoacetica
Metals and ions: Ni2+ (Mössbauer and EPR spectroscopies of alpha-subunit activated with Ni2+)
Cloning: expression of alpha-subunit in Escherichia coli

Reger, A.S.; Carney, J.M.; Gulick, A.M. Biochemical and crystallographic analysis of substrate binding and conformational changes in acetyl-CoA synthetase (2007), Biochemistry, 46, 6536-6546.
Organisms: Salmonella enterica
Substrates and products: ATP + acetate + CoA -> AMP + diphosphate + acetyl-CoA
KM: 0.0224 mM for ATP (pH 7.5, mutant enzyme R526A); 0.0238 mM for ATP (pH 7.5, mutant enzyme A357V); 0.0265 mM for ATP (pH 7.5, mutant enzyme R584E); 0.0287 mM for ATP (pH 7.5, mutant enzyme R194A); 0.0373 mM for ATP (pH 7.5, mutant enzyme R194E); 0.0381 mM for ATP (pH 7.5, mutant enzyme R584A); 0.044 mM for ATP (pH 7.5, mutant enzyme D517P); 0.05 mM for CoA (pH 7.5, wild-type enzyme); 0.0638 mM for ATP (pH 7.5, mutant enzyme G524S); 0.0771 mM for ATP (pH 7.5, wild-type enzyme); 0.1072 mM for CoA (pH 7.5, mutant enzyme R194E); 0.133 mM for CoA (pH 7.5, mutant enzyme A357V); 0.1417 mM for CoA (pH 7.5, mutant enzyme R194A); 0.205 mM for CoA (pH 7.5, mutant enzyme R526A); 0.228 mM for CoA (pH 7.5, mutant enzyme D517G); 0.243 mM for ATP (pH 7.5, mutant enzyme D517G); 0.3583 mM for CoA (pH 7.5, mutant enzyme R584A); 0.426 mM for CoA (pH 7.5, mutant enzyme R584E); 0.448 mM for CoA (pH 7.5, mutant enzyme G524S); 0.527 mM for CoA (pH 7.5, mutant enzyme D517P)
kcat: 1.7 s-1 for ATP (pH 7.5, wild-type enzyme); 3.2 s-1 for CoA (pH 7.5, wild-type enzyme); 35 s-1 for CoA (pH 7.5, mutant enzyme A357V); 36.4 s-1 for ATP (pH 7.5, mutant enzyme R584E); 37.4 s-1 for ATP (pH 7.5, mutant enzyme R526A); 38.9 s-1 for ATP (pH 7.5, mutant enzyme A357V); 39.9 s-1 for ATP (pH 7.5, mutant enzyme R194A); 40 s-1 for CoA (pH 7.5, mutant enzyme R194E); 40.5 s-1 for CoA (pH 7.5, mutant enzyme R526A); 40.8 s-1 for CoA (pH 7.5, mutant enzyme R584E); 40.9 s-1 for ATP (pH 7.5, mutant enzyme D517P); 41.1 s-1 for CoA (pH 7.5, mutant enzyme R194A); 41.5 s-1 for CoA (pH 7.5, mutant enzyme R584A); 41.7 s-1 for ATP (pH 7.5, mutant enzyme R194E); 42.4 s-1 for CoA (pH 7.5, mutant enzyme D517G); 42.8 s-1 for ATP (pH 7.5, mutant enzyme D517G); 43.1 s-1 for CoA (pH 7.5, mutant enzyme G524S); 43.8 s-1 for CoA (pH 7.5, mutant enzyme D517P); 46.7 s-1 for ATP (pH 7.5, mutant enzyme R584A); 49.8 s-1 for ATP (pH 7.5, mutant enzyme G524S); 95.1 s-1 for CoA (pH 7.5, wild-type enzyme); 100.6 s-1 for ATP (pH 7.5, wild-type enzyme)
Variants: A357V (kcat/Km for ATP is 1.2fold higher than wild-type value, kcat/Km for CoA is 3.2fold lower than wild-type value); D517G (kcat/Km for ATP is 6.5fold lower than wild-type value, kcat/Km for CoA is 9.5fold lower than wild-type value); D517P (kcat/Km for ATP is 1.4fold lower than wild-type value, kcat/Km for CoA is 23.7fold lower than wild-type value); G524L (inactive mutant enzyme); G524L (mutant enzyme is unable to catalyze the complete reaction yet catalyzes the adenylation half-reaction with activity comparable to the wild-type enzyme); G524S (kcat/Km for ATP is 1.6fold lower than wild-type value, kcat/Km for CoA is 19fold lower than wild-type value); K609A (inactive mutant enzyme); K609A (mutation results in an enzyme that is unable to catalyze the adenylate reaction); R194A (kcat/Km for ATP is 1.1fold higher than wild-type value, kcat/Km for CoA is 6.3fold lower than wild-type value); R194E (kcat/Km for ATP is 1.2fold lower than wild-type value, kcat/Km for CoA is 4.75fold lower than wild-type value); R526A (kcat/Km for ATP is 1.2fold higher than wild-type value, kcat/Km for CoA is 9.5fold lower than wild-type value); R584A (kcat/Km for ATP is 1.2 fold than wild-type value, kcat/Km for CoA is 19fold lower than wild-type value); R584E (kcat/Km for ATP is 1.1fold higher than wild-type value, kcat/Km for CoA is 21fold lower than wild-type value)
Crystal structure: vapor diffusion method, crystallographic structures of wild-type enzyme and mutant enzymes R194A, R584A, R584E, K609A, and V386A